a neolactoside IV(3)-beta-GlcNAc-nLc4Cer + UDP-alpha-D-galactose = a neolactoside nLc6Cer + UDP + H(+)
Rhea reaction RHEA:62548

Left side:
- a neolactoside IV(3)-beta-GlcNAc-nLc4Cer [N-acetyl-β-D-glucosaminyl-(1→3)-β-D-galactosyl-(1→4)-N-acetyl-β-D-glucosaminyl-(1→3)-β-D-galactosyl-(1→4)-β-D-glucosyl-(1↔1')-ceramide]: CHEBI:144378; formula C38H63N3O28R2, charge 0; SMILES [1*][C@@H](O)[C@H](CO[C@@H]1O[C@H](CO)[C@@H](O[C@@H]2O[C@H](CO)[C@H](O)[C@H](O[C@@H]3O[C@H](CO)[C@@H](O[C@@H]4O[C@H](CO)[C@H](O)[C@H](O[C@@H]5O[C@H](CO)[C@@H](O)[C@H](O)[C@H]5NC(C)=O)[C@H]4O)[C@H](O)[C@H]3NC(C)=O)[C@H]2O)[C@H](O)[C@H]1O)NC([2*])=O
- UDP-alpha-D-galactose [UDP-α-D-galactose(2−)]: CHEBI:66914; formula C15H22N2O17P2, charge -2; SMILES O=c1ccn([C@@H]2O[C@H](COP(=O)([O-])OP(=O)([O-])O[C@H]3O[C@H](CO)[C@H](O)[C@H](O)[C@H]3O)[C@@H](O)[C@H]2O)c(=O)[nH]1
Right side:
- a neolactoside nLc6Cer [β-D-Gal-(1→4)-β-D-GlcNAc-(1→3)-β-D-Gal-(1→4)-β-D-GlcNAc-(1→3)-β-D-Gal-(1→4)-β-D-Glc-Cer]: CHEBI:90357; formula C44H73N3O33R2, charge 0; SMILES *C(=O)N[C@@H](CO[C@@H]1O[C@H](CO)[C@@H](O[C@@H]2O[C@H](CO)[C@H](O)[C@H](O[C@@H]3O[C@H](CO)[C@@H](O[C@@H]4O[C@H](CO)[C@H](O)[C@H](O[C@@H]5O[C@H](CO)[C@@H](O[C@@H]6O[C@H](CO)[C@H](O)[C@H](O)[C@H]6O)[C@H](O)[C@H]5NC(C)=O)[C@H]4O)[C@H](O)[C@H]3NC(C)=O)[C@H]2O)[C@H](O)[C@H]1O)[C@@H](*)O
- UDP [UDP(3−)]: CHEBI:58223; formula C9H11N2O12P2, charge -3; SMILES O=c1ccn([C@@H]2O[C@H](COP(=O)([O-])OP(=O)([O-])[O-])[C@@H](O)[C@H]2O)c(=O)[nH]1
- H(+) [hydron]: CHEBI:15378; formula H, charge 1; SMILES [H+]
Reaction SMILES (left to right): [1*][C@@H](O)[C@H](CO[C@@H]1O[C@H](CO)[C@@H](O[C@@H]2O[C@H](CO)[C@H](O)[C@H](O[C@@H]3O[C@H](CO)[C@@H](O[C@@H]4O[C@H](CO)[C@H](O)[C@H](O[C@@H]5O[C@H](CO)[C@@H](O)[C@H](O)[C@H]5NC(C)=O)[C@H]4O)[C@H](O)[C@H]3NC(C)=O)[C@H]2O)[C@H](O)[C@H]1O)NC([2*])=O.O=C1C=CN([C@@H]2O[C@H](COP(=O)([O-])OP(=O)([O-])O[C@H]3O[C@H](CO)[C@H](O)[C@H](O)[C@H]3O)[C@@H](O)[C@H]2O)C(=O)N1>>*C(=O)N[C@@H](CO[C@@H]1O[C@H](CO)[C@@H](O[C@@H]2O[C@H](CO)[C@H](O)[C@H](O[C@@H]3O[C@H](CO)[C@@H](O[C@@H]4O[C@H](CO)[C@H](O)[C@H](O[C@@H]5O[C@H](CO)[C@@H](O[C@@H]6O[C@H](CO)[C@H](O)[C@H](O)[C@H]6O)[C@H](O)[C@H]5NC(C)=O)[C@H]4O)[C@H](O)[C@H]3NC(C)=O)[C@H]2O)[C@H](O)[C@H]1O)[C@@H](*)O.O=C1C=CN([C@@H]2O[C@H](COP(=O)([O-])OP(=O)([O-])[O-])[C@@H](O)[C@H]2O)C(=O)N1.[H+]
Status: approved, chemically balanced.
General form of 1 reaction(s):
- a neolactoside IV(3)-beta-GlcNAc-nLc4Cer(d18:1(4E)) + UDP-alpha-D-galactose = a neolactoside nLc6Cer(d18:1(4E)) + UDP + H(+) (RHEA:83447)

Enzymes curated in Swiss-Prot (10 proteins, 6 organisms):
- Bos taurus (Bovine): B4GALT1, Beta-1,4-galactosyltransferase 1 (P08037; physiological direction left-to-right; experimental; PMID:9405390); B4GALT3, Beta-1,4-galactosyltransferase 3 (Q5EA87; physiological direction left-to-right; by similarity)
- Homo sapiens (Human): B4GALT3, Beta-1,4-galactosyltransferase 3 (O60512; physiological direction left-to-right; experimental; PMID:9405390); B4GALT1, Beta-1,4-galactosyltransferase 1 (P15291; physiological direction left-to-right; by similarity)
- Cricetulus griseus (Chinese hamster) (Cricetulus barabensis griseus): B4GALT3, Beta-1,4-galactosyltransferase 3 (Q80WN8; physiological direction left-to-right; by similarity)
- Mus musculus (Mouse): B4galt1, Beta-1,4-galactosyltransferase 1 (P15535; physiological direction left-to-right; by similarity); B4galt3, Beta-1,4-galactosyltransferase 3 (Q91YY2; physiological direction left-to-right; by similarity)
- Pongo abelii (Sumatran orangutan) (Pongo pygmaeus abelii): B4GALT3, Beta-1,4-galactosyltransferase 3 (Q5NVN3; physiological direction left-to-right; by similarity)
- Rattus norvegicus (Rat): B4galt1, Beta-1,4-galactosyltransferase 1 (P80225; physiological direction left-to-right; by similarity); B4galt3, Beta-1,4-galactosyltransferase 3 (Q6P768; physiological direction left-to-right; by similarity)

Literature: PMID:9405390
